The 10 TMS Uncharacterized DUF2776 (DUF2776) Family (TC 9.B.245)
============================================================

Transporter Classification Database family. Class 9: Incompletely Characterized Transport Systems; subclass 9.B: Putative transport proteins.

The 10 TMS Uncharacterized DUF2776 (DUF2776) Family This family includes members with 10 TMSs in a 4 + 2 + 4 arrangement. Several fragmentary proteins were also identified, but it is not known if these represent the existence of shorter homologues or incomplete sequences.